Lipid IV(A) biosynthesis in Coxiella burnetii (strain CbuG_Q212) (Coxiella burnetii (strain Q212))

Class: Glycolipid biosynthesis

Sub-pathway: lipid IV(A) from (3R)-3-hydroxytetradecanoyl-[acyl-carrier-protein] and UDP-N-acetyl-alpha-D-glucosamine
Step 2 of 6: UDP-3-O-acyl-N-acetylglucosamine deacetylase, gene lpxC (CbuG_1874), UniProt B6J2P6, EC 3.5.1.108
  a UDP-3-O-[(3R)-3-hydroxyacyl]-N-acetyl-alpha-D-glucosamine + H2O = a UDP-3-O-[(3R)-3-hydroxyacyl]-alpha-D-glucosamine + acetate [RHEA:67816]
  Cofactors: Zn(2+)
  Function: Catalyzes the hydrolysis of UDP-3-O-myristoyl-N-acetylglucosamine to form UDP-3-O-myristoylglucosamine and acetate, the committed step in lipid A biosynthesis.
  Evidence for the pathway: by sequence model
Step 4 of 6: UDP-2,3-diacylglucosamine hydrolase, gene lpxH (CbuG_0517), UniProt B6IZ08, EC 3.6.1.54
  UDP-2-N,3-O-bis[(3R)-3-hydroxytetradecanoyl]-alpha-D-glucosamine + H2O = 2-N,3-O-bis[(3R)-3-hydroxytetradecanoyl]-alpha-D-glucosaminyl 1-phosphate + UMP + 2 H(+) [RHEA:25213]
  Cofactors: Mn(2+)
  Location: Cell inner membrane; Peripheral membrane protein; Cytoplasmic side
  Evidence for the pathway: by sequence model
Step 6 of 6: Tetraacyldisaccharide 4'-kinase, gene lpxK (CbuG_1144), UniProt B6J0K1, EC 2.7.1.130
  a lipid A disaccharide + ATP = a lipid IVA + ADP + H(+) [RHEA:67840]
  Evidence for the pathway: by sequence model
